SIRT1 in synaptic plasticity
SIRT1 in the brain—connections with aging-associated disorders and lifespan. Fanny Ng, et al. Front Cell Neurosci. 2015;9:64. PMC4353374, Figure 2

The Role of SIRT1 in synaptic plasticity. SIRT1 modulates synaptic plasticity through the regulation of BDNF. The SIRT1 and YY1 complex limits the expression of miR-134 which affects the CREB-BDNF axis (A) and leading to enhanced Limk1 protein synthesis (B). The release of BDNF activates mTOR signaling pathway which suppress miR-134 activity. MeCP2 deacetylation by SIRT1 could also promote BDNF transcription (C).

Automatic matches of the figure's words to Homo sapiens gene names (unchecked): MECP2, BDNF, YY1, SIRT1, MTOR, LIMK1
